Pathway: GMP biosynthesis
Organism: Pseudomonas putida (strain GB-1)

Class: Purine metabolism

Sub-pathway: GMP from XMP (L-Gln route)
Step 1 of 1: GMP synthase [glutamine-hydrolyzing], gene guaA (PputGB1_1030), UniProt B0KRE6, EC 6.3.5.2
  XMP + L-glutamine + ATP + H2O = GMP + L-glutamate + AMP + diphosphate + 2 H(+) [RHEA:11680]
  Function: Catalyzes the synthesis of GMP from XMP.
  Evidence for the pathway: by sequence model
